Organism: Methanosarcina mazei (strain ATCC BAA-159 / DSM 3647 / Goe1 / Go1 / JCM 11833 / OCM 88) (Methanosarcina frisia)

Member: S-inosyl-L-homocysteine hydrolase, gene MM_2278, UniProt Q8PUQ4, EC 3.13.1.9
  S-inosyl-L-homocysteine + H2O => L-homocysteine + inosine [RHEA:59828]
  Cofactors: NAD(+)
  Location: Cytoplasm
  Function: Catalyzes the hydrolysis of S-inosyl-L-homocysteine (SIH) to L-homocysteine (Hcy) and inosine. Likely functions in a S-adenosyl-L-methionine (SAM) recycling pathway from S-adenosyl-L-homocysteine (SAH) produced from SAM-dependent methylation reactions. Can also catalyze the reverse reaction in vitro, i.e. the synthesis of SIH from Hcy and inosine.
  Evidence for the pathway: by sequence model
Member: 5'-deoxyadenosine deaminase, gene dadD (MM_2279), UniProt Q8PUQ3, EC 3.5.4.41, 3.5.4.31, 3.5.4.4, 3.5.4.28
  5'-deoxyadenosine + H2O + H(+) => 5'-deoxyinosine + NH4(+) [RHEA:42892]
  S-adenosyl-L-homocysteine + H2O + H(+) => S-inosyl-L-homocysteine + NH4(+) [RHEA:20716]
  S-methyl-5'-thioadenosine + H2O + H(+) => S-methyl-5'-thioinosine + NH4(+) [RHEA:25025]
  adenosine + H2O + H(+) => inosine + NH4(+) [RHEA:24408]
  Cofactors: Zn(2+)
  Evidence for the pathway: by sequence model

Sub-pathway: S-adenosyl-L-methionine from L-methionine
Step 1 of 1: S-adenosylmethionine synthase, gene mat (MM_1502), UniProt Q8PWS4, EC 2.5.1.6
  L-methionine + ATP + H2O = S-adenosyl-L-methionine + phosphate + diphosphate [RHEA:21080]
  Cofactors: Mg(2+)
  Function: Catalyzes the formation of S-adenosylmethionine from methionine and ATP.
  Evidence for the pathway: by sequence model

Pathway: S-adenosyl-L-methionine biosynthesis (amino-acid biosynthesis) in Methanosarcina mazei (strain ATCC BAA-159 / DSM 3647 / Goe1 / Go1 / JCM 11833 / OCM 88) (Methanosarcina frisia).
